Reaction: 2 an oxidized b-type cytochrome + 4beta-methylzymosterol-4alpha-carbaldehyde + 2 H2O = 2 a reduced b-type cytochrome + O2 + 4alpha-hydroxymethyl-4beta-methylzymosterol
Not balanced or not checked.
Compounds:
- an oxidized b-type cytochrome (MNXM726594; metacycM:Cytochromes-B-Oxidized), C34H30FeN4O4*, charge -1, SMILES [*][Fe-]123N4C5=CC6=[N+]1C(=CC1=C(C=C)C(C)=C(C=C7C(C)=C(CCC(=O)[O-])C(=[N+]72)C=C4C(CCC(=O)[O-])=C5C)N13)C(C)=C6C=C
- 4beta-methylzymosterol-4alpha-carbaldehyde (MNXM739477; chebi:87287), C29H46O2, charge 0, SMILES CC(C)=CCC[C@@H](C)[C@H]1CC[C@H]2C3=C(CC[C@]12C)[C@@]1(C)CC[C@H](O)[C@@](C)(C=O)[C@@H]1CC3
- H2O (WATER; mnx:WATER), H2O, charge 0, SMILES [H]O[H]
- a reduced b-type cytochrome (MNXM726611; metacycM:Cytochromes-B-Reduced), C34H30FeN4O4*, charge -2, SMILES [*][Fe-2]123N4C5=CC6=[N+]1C(=CC1=C(C=C)C(C)=C(C=C7C(C)=C(CCC(=O)[O-])C(=[N+]72)C=C4C(CCC(=O)[O-])=C5C)N13)C(C)=C6C=C
- O2 (MNXM735438; chebi:15379), O2, charge 0, SMILES O=O
- 4alpha-hydroxymethyl-4beta-methylzymosterol (MNXM738830; chebi:87289), C29H48O2, charge 0, SMILES CC(C)=CCC[C@@H](C)[C@H]1CC[C@H]2C3=C(CC[C@]12C)[C@@]1(C)CC[C@H](O)[C@@](C)(CO)[C@@H]1CC3

The same reaction in each source database:
- MetaCyc: 4alpha-hydroxymethyl-4beta-methyl-5alpha-cholesta-8,24-dien-3beta-ol + 2 a ferrocytochrome b5 + dioxygen + 2 H+ => 4alpha-formyl-4beta-methyl-5alpha-cholesta-8,24-dien-3beta-ol + 2 a ferricytochrome b5 + 2 H2O

Names: 4alpha-hydroxymethyl-4beta-methyl-5alpha-cholesta-8,24-dien-3beta-ol dehydrogenase

Source identifiers: MetaCyc RXN66-311
MetaNetX MNXR123711
